Candidate Homo sapiens genes, from OCR of the figure and alias matching: IL1A, ACKR3, C1QA, C1QB, PIK3CA, PIK3CB, PIK3CD, PIK3CG, PIK3R3, PIK3R4, PIK3R5, PIK3R6, PIK3R1, PIK3R2, AKT1, AKT2, AKT3, GPR162

Caption: Schematic diagram demonstrating that microglia induce the transformation of A1/A2 reactive astrocytes via the CXCR7/PI3K/Akt pathway. During the development of CPSP, microglia are activated first and secrete cytokines such as IL-1α, TNF-α, and C1q, which leads to the downregulation of the CXCR7 receptor and the PI3K/Akt signaling pathway and activate astrocytes, inducing an increase in A1 astrocytes and a decrease in A2 astrocytes. There are other receptors and signaling pathways related to the imbalance in the polarization of astrocytes toward the A1 phenotype during chronic pain, which requires further study
Paper: Microglia induce the transformation of A1/A2 reactive astrocytes via the CXCR7/PI3K/Akt pathway in chronic post-surgical pain. Ting Li, et al. J Neuroinflammation. 2020;17:211. PMC7362409, F8
Pathway figure: Schematic diagram demonstrating that microglia induce the transformation of A1/A2 reactive astrocytes via the CXCR7/PI3K/Akt pathway
